A compound

Properties:
Formula: C29H50NaO5P
Exact mass: 532.3294
Mol weight: 532.6678

Name of this compound: dl-alpha-Tocopheryl sodium phosphate
KEGG compound C17713

Cross-references:
PubChem: 96024043
ChEBI: 81288
NIKKAJI: J2.176.134F J2.337.179K
